MNXR157080: Exchange reaction for pravastatin in intestinal lumen

Reaction: pravastatin sodium [side 1] = pravastatin sodium [side 2]
Mass and charge balanced. Transport between compartments.
Compounds:
- pravastatin sodium (MNXM160467; chebi:8361), C23H35NaO7, charge 0, SMILES CC[C@H](C)C(=O)O[C@H]1C[C@H](O)C=C2C=C[C@H](C)[C@H](CC[C@@H](O)C[C@@H](O)CC(=O)[O-])[C@H]21.[Na+]

The same reaction in each source database:
- BiGG EX_pvs_e (Exchange reaction for pravastatin in intestinal lumen): Pravastatin [model boundary] = Pravastatin [extracellular]
- BiGG PVSitr: Pravastatin [endoplasmic reticulum] = Pravastatin [cytosol]
- BiGG PVStep (Pravastatin exit into portal blood): Pravastatin [extracellular] = Pravastatin [cytosol]
